Candidate Homo sapiens genes, from OCR of the figure and alias matching: RELB, RELA, ZNF692, HSF1, REL, NFKB1, JUNB, FOSL1, NFKB2, JUND, FOSL2, JUN, FOSB, FOS

Caption: The major signaling pathways activated in response to oxidative stress. ROS can originate from metabolic activity or from external environmental signals and are modulated by antioxidants to nontoxic levels at which point they serve as signaling molecules. ROS can activate gene transcription in two ways: either via transcription factors (such as, NFκB, AP-1 and ARE-binding proteins, ARE-BP) that can interact directly with specific DNA motifs, including ARE, on promoters of target genes; or via activation of MAP kinase cascades, which in turn activate transcription factors that trigger target gene transcription. The degree to which a given pathway is activated is dependent on the nature and duration of the stress, as well as on cell type and developmental stage.
Paper: Oxidative stress responses - what have genome-scale studies taught us?. John G Scandalios. Genome Biol. 2002;3(7):reviews1019.1-reviews1019.6. PMC139384, Figure 3
Pathway figure: Major signaling pathways activated in response to oxidative stress
